Organism: Pseudomonas aeruginosa PAO1
Location: Cytoplasmic Membrane
General function: protein secretion, secretion, intracellular protein transport
Specific function: P-P-bond-hydrolysis-driven protein transmembrane transporter activity

## Gene Ontology
Component: membrane
Function: P-P-bond-hydrolysis-driven protein transmembrane transporter activity
Process: protein secretion; secretion; intracellular protein transport

Protein: secretion protein SecD (secD, PA3821)